naltrindole
Rattus norvegicus, Comparative Toxicogenomics Database, MeSH C055382

Interactions in context:
- naltrindole inhibits the reaction [[Thiorphan binds to and results in decreased activity of MME protein] which results in increased susceptibility to Cocaine] (PMID 19279569)
- Cannabidiol inhibits the reaction [naltrindole binds to and results in decreased activity of OPRD1 protein] (PMID 16489449)
- Dronabinol inhibits the reaction [naltrindole binds to and results in decreased activity of OPRD1 protein] (PMID 16489449)
- naltrindole binds to and results in decreased activity of OPRD1 protein (PMID 16489449)
- [naltrindole binds to and results in decreased activity of OPRD1 protein] which results in decreased susceptibility to 3-(difluoromethyl)-1-(4-methoxyphenyl)-5-(4-(methylsulfinyl)phenyl)pyrazole (PMID 12962910)
- naltrindole inhibits the reaction [[Enkephalin, D-Penicillamine (2,5)- binds to and results in increased activity of OPRD1 protein] which results in increased susceptibility to Cocaine] (PMID 19279569)
